L-asparaginase 1 (ansA, b1767, UniProt P0A962); also called L-asparaginase I, L-ASNase I, L-asparagine amidohydrolase I

Organism: Escherichia coli K-12 MG1655
EC: 3.5.1.1
Location: Cytoplasm
General function: Involved in asparaginase activity
Specific function: L-asparagine + H(2)O = L-aspartate + NH(3)

Reactions
L-Asparagine + Water => L-Aspartic acid + Ammonium

Metabolites
Ammonia; Ammonium; Hydrogen ion; L-Asparagine; L-Aspartic acid; Water

Gene Ontology
Function: asparaginase activity; catalytic activity; hydrolase activity; hydrolase activity, acting on carbon-nitrogen (but not peptide) bonds; hydrolase activity, acting on carbon-nitrogen (but not peptide) bonds, in linear amides
Process: cellular amino acid and derivative metabolic process; cellular amino acid metabolic process; cellular metabolic process; metabolic process

References
PMID 9097039, PMID 9278503, PMID 16738553, PMID 2670682